Compound: Bisphenol A bis(2-hydroxypropyl) ether
KEGG compound C15208
Also called: Bisphenol A propoxylate; 2,2-Bis[4-(2-hydroxy-2-methylethoxy)phenyl]propane

[Properties]
  Formula: C21H28O4
  Exact mass: 344.1988
  Mol weight: 344.4446

[Cross-references]
  CAS: 116-37-0
  PubChem: 17396205
  ChEBI: 79721
  NIKKAJI: J39.711C
